EC 3.1.21.9: T4 deoxyribonuclease IV (BRENDA)
Reaction: endonucleolytic cleavage of the 5' phosphodiester bond of deoxycytidine in single-stranded DNA
Class: Hydrolases > Acting on ester bonds > Endodeoxyribonucleases producing 5'-phosphomonoesters
Synonyms: bacteriophage-T4-induced endonuclease IV, denB, EndoIV, endonuclease IV, T4 endonuclease IV

Protein:
- Tequatrovirus T4 [Sadowski 1969, Hirano 2006, Ohshima 2007, Ling 1971, Carlson 1986, Saporito 1989, Sadowski 1972]

Natural substrates and products:
- enzyme is capable of cleaving at the atypical apurinic-apyrimidinic site created by the action of T4 PD-DNA glycosylase. Exonuclease III and endonuclease IV are equally efficient in repair; Tequatrovirus T4 [Saporito 1989]
- DNA + H2O -> ? (the phage T4 enzyme is involved in degradation of host DNA); Tequatrovirus T4 [Sadowski 1969]
- DNA where cytosine is partially or completely replaced by hydroxymethylcytosine + H2O -> ? (DNA where cytosine is partially or completely replaced by hydroxymethylcytosine is degraded in vivo by T4 endonuclease II, EC 3.1.21.8, and endonuclease IV, EC 3.1.21.9); Tequatrovirus T4 [Carlson 1986]

Substrates and products:
- enzyme displays about 200fold greater activity toward single stranded DNA than toward duplex DNA. The limit product obtained by exhaustive digestion of single stranded DNA with endonuclease IV is 25% acid-soluble and consists of oligonucleotides with an average chain length of about 50 nucleotides. Enzyme does not display exonuclease activity. No substrate: denatured bacteriophage T4 DNA; Tequatrovirus T4 [Sadowski 1972]
- enzyme shows high activity with single-stranded DNA and denatured dC-substituted T4 genomic double-stranded DNA but exhibits no activity with dsDNA, ssRNA or denatured T4 genomic dsDNA containing glucosylated deoxyhydroxymethylcytidine. Endo IV catalyzes specific endonucleolytic cleavage of the 5' phosphodiester bond of dC in ssDNA with an efficiency markedly dependent on the surrounding nucleotide sequence. The enzyme preferentially targets 5'-dTdCdA-3' but tolerates various combinations of individual nucleotides flanking this trinucleotide sequence; Tequatrovirus T4 [Hirano 2006]
- 5'-(dA)10(dC)5(dA)10-3' + H2O -> ?; Tequatrovirus T4 [Ohshima 2007]
- 5'-(dA)12(dC) (dA)12-3' + H2O -> ?; Tequatrovirus T4 [Ohshima 2007]
- 5'-(dA)5(dC)15(dA)5-3' + H2O -> ?; Tequatrovirus T4 [Ohshima 2007]
- 5'-(dA)7(dC)11(dA)7-3' + H2O -> ?; Tequatrovirus T4 [Ohshima 2007]
- 5'-(dA)7dAdAdCdAdA(dA)7-3' + H2O -> ?; Tequatrovirus T4 [Hirano 2006]
- 5'-(dA)7dAdTdCdAdA(dA)7-3' + H2O -> ?; Tequatrovirus T4 [Hirano 2006]
- 5'-(dA)8dGdTdCdAdG(dA)8-3' + H2O -> ?; Tequatrovirus T4 [Hirano 2006]
- 5'-(dA)9(dC)6(dA)10-3' + H2O -> ?; Tequatrovirus T4 [Ohshima 2007]
- 5'-(dA)9(dC)7(dA)9-3' + H2O -> ?; Tequatrovirus T4 [Ohshima 2007]
- 5'-(dA)9dCdAdAdAdAdC(dA)10-3' + H2O -> ?; Tequatrovirus T4 [Ohshima 2007]
- 5'-(dA)9dCdAdCdAdAdC(dA)10-3' + H2O -> ?; Tequatrovirus T4 [Ohshima 2007]
- 5'-(dA)9dCdCdAdTdTdC(dA)10-3' + H2O -> ?; Tequatrovirus T4 [Ohshima 2007]
- 5'-(dA)9dCdCdTdAdTdC(dA)10-3' + H2O -> ?; Tequatrovirus T4 [Ohshima 2007]
- 5'-(dA)9dCdCdTdTdAdC(dA)10-3' + H2O -> ?; Tequatrovirus T4 [Ohshima 2007]
- 5'-(dA)9dCdCdTdTdTdC(dA)10-3' + H2O -> ?; Tequatrovirus T4 [Ohshima 2007]
- 5'-(dA)9dCdGdCdGdGdC(dA)10-3' + H2O -> ?; Tequatrovirus T4 [Ohshima 2007]
- 5'-(dA)9dCdGdGdGdGdC(dA)10-3' + H2O -> ?; Tequatrovirus T4 [Ohshima 2007]
- 5'-(dA)9dCdTdCdTdTdC(dA)10-3' + H2O -> ?; Tequatrovirus T4 [Ohshima 2007]
- 5'-(dA)9dCdTdTdCdTdC(dA)10-3' + H2O -> ?; Tequatrovirus T4 [Ohshima 2007]
- 5'-(dA)9dCdTdTdTdCdC(dA)10-3' + H2O -> ?; Tequatrovirus T4 [Ohshima 2007]
- 5'-(dA)9dCdTdTdTdTdC(dA)10-3' + H2O -> ?; Tequatrovirus T4 [Ohshima 2007]
- 5'-(dA)9dCdTdTdTdTdTdC(dA)9-3' + H2O -> ?; Tequatrovirus T4 [Ohshima 2007]
- bacteriophage fd DNA + H2O -> ? (product: digestion results in about 25 fragments that migrate as discrete bands on polyacrylamide gel. These bands give unique fingerprints, indicating that the enzyme has considerable specificity); Tequatrovirus T4 [Ling 1971]
- DNA + H2O -> ? (the phage T4 enzyme is involved in degradation of host DNA. It introduces breaks preferentially into single stranded DNA. It produces oligonucleotides as small as 150 nucleotides long from fd DNA. These oligonucleotides contain 3'-hydroxyl and 5'-phosphate termini. T4 endonuclease IV produces breaks exclusively adjacent to cytosine residues in both fd and denatured lambda DNA.The enzyme does not cleave double-stranded DNA or native T4 DNA, which contains 5-hydroxymethylcytosine instead of cytosine); Tequatrovirus T4 [Sadowski 1969]
- phage fd DNA + H2O -> ?; Tequatrovirus T4 [Sadowski 1972]
- polydeoxycytydilate + H2O -> ? (product: product is acid-soluble material ending excluively in 5'-dCMP); Tequatrovirus T4 [Sadowski 1972]

Metals and ions:
- Ca2+ (may substitute for Mg2+); Tequatrovirus T4 [Hirano 2006]
- Co2+ (CoCl2 can substitute for MgCl2. The activity at the optimal Co2+ concentration (0.001 M) is 27% higher than that found at the optimal Mg2+ concentration); Tequatrovirus T4 [Sadowski 1969]
- Co2+ (may substitute for Mg2+); Tequatrovirus T4 [Hirano 2006]
- Mg2+ (optimal concentration is 0.01 M. The activity at 0.001 M and 0.05 M MgCl2 is 50% of that at 0.01 M); Tequatrovirus T4 [Sadowski 1969]
- Mg2+ (optimum concentration 10 mM); Tequatrovirus T4 [Hirano 2006]
- Mn2+ (Mn2+ (0.001 M) quantitatively can replace Mg2+ in the reaction); Tequatrovirus T4 [Sadowski 1969]
- Mn2+ (may substitute for Mg2+); Tequatrovirus T4 [Hirano 2006]

Activators (+):
- activity of endonuclease IV is stimulated in the presence of a wild-type dCMP hydroxymethylase; Tequatrovirus T4 [Carlson 1986]

Inhibitors (-):
- (NH4)2SO4 (0.05 M, 70% inhibition); Tequatrovirus T4 [Sadowski 1969]
- K3PO4 (0.05 M, 80% inhibition); Tequatrovirus T4 [Sadowski 1969]
- KCl (0.05 M, 80% inhibition); Tequatrovirus T4 [Sadowski 1969]
- KCl (50 mM, 20% residual activity); Tequatrovirus T4 [Hirano 2006]
- NaCl (0.05 M, 85% inhibition); Tequatrovirus T4 [Sadowski 1969]
- NaCl (50 mM, 15% residual activity); Tequatrovirus T4 [Hirano 2006]
- NH4Cl (0.05 M, 47% inhibition); Tequatrovirus T4 [Sadowski 1969]

KM:
- 0.0049 mM for 5'-(dA)9dCdCdTdAdTdC(dA)10-3' (pH 8.0, 37°C); Tequatrovirus T4 [Ohshima 2007]
- 0.005 mM for 5'-(dA)9dCdTdTdCdTdC(dA)10-3' (pH 8.0, 37°C); Tequatrovirus T4 [Ohshima 2007]
- 0.0051 mM for 5'-(dA)7(dC)11(dA)7-3' (pH 8.0, 37°C); Tequatrovirus T4 [Ohshima 2007]
- 0.0052 mM for 5'-(dA)9dCdCdAdTdTdC(dA)10-3' (pH 8.0, 37°C); Tequatrovirus T4 [Ohshima 2007]
- 0.0054 mM for 5'-(dA)9dCdAdCdAdAdC(dA)10-3' (pH 8.0, 37°C); Tequatrovirus T4 [Ohshima 2007]
- 0.0054 mM for 5'-(dA)9dCdCdTdTdAdC(dA)10-3' (pH 8.0, 37°C); Tequatrovirus T4 [Ohshima 2007]
- 0.0054 mM for 5'-(dA)9dCdCdTdTdTdC(dA)10-3' (pH 8.0, 37°C); Tequatrovirus T4 [Ohshima 2007]
- 0.0058 mM for 5'-(dA)9(dC)6(dA)10-3' (pH 8.0, 37°C); Tequatrovirus T4 [Ohshima 2007]
- 0.0058 mM for 5'-(dA)9dCdTdTdTdCdC(dA)10-3' (pH 8.0, 37°C); Tequatrovirus T4 [Ohshima 2007]
- 0.006 mM for 5'-(dA)5(dC)15(dA)5-3' (pH 8.0, 37°C); Tequatrovirus T4 [Ohshima 2007]
- 0.006 mM for 5'-(dA)9dCdTdCdTdTdC(dA)10-3' (pH 8.0, 37°C); Tequatrovirus T4 [Ohshima 2007]
- 0.0063 mM for 5'-(dA)9(dC)7(dA)9-3' (pH 8.0, 37°C); Tequatrovirus T4 [Ohshima 2007]
- 0.0068 mM for 5'-(dA)9dCdGdCdGdGdC(dA)10-3' (pH 8.0, 37°C); Tequatrovirus T4 [Ohshima 2007]
- 0.0088 mM for 5'-(dA)9dCdAdAdAdAdC(dA)10-3' (pH 8.0, 37°C); Tequatrovirus T4 [Ohshima 2007]
- 0.0088 mM for 5'-(dA)9dCdTdTdTdTdC(dA)10-3' (pH 8.0, 37°C); Tequatrovirus T4 [Ohshima 2007]
- 0.0093 mM for 5'-(dA)9dCdGdGdGdGdC(dA)10-3' (pH 8.0, 37°C); Tequatrovirus T4 [Ohshima 2007]
- 0.0126 mM for 5'-(dA)10(dC)5(dA)10-3' (pH 8.0, 37°C); Tequatrovirus T4 [Ohshima 2007]
- 0.0126 mM for 5'-(dA)9dCdTdTdTdTdTdC(dA)9-3' (pH 8.0, 37°C); Tequatrovirus T4 [Ohshima 2007]
- 0.0141 mM for 5'-(dA)12(dC) (dA)12-3' (pH 8.0, 37°C); Tequatrovirus T4 [Ohshima 2007]
- 0.017 mM for 5'-(dA)8dGdTdCdAdG(dA)8-3' (pH 8.0, 37°C); Tequatrovirus T4 [Hirano 2006]
- 0.018 mM for 5'-(dA)7dAdTdCdAdA(dA)7-3' (pH 8.0, 37°C); Tequatrovirus T4 [Hirano 2006]
- 0.023 mM for 5'-(dA)7dAdAdCdAdA(dA)7-3' (pH 8.0, 37°C); Tequatrovirus T4 [Hirano 2006]

kcat:
- 0.00576 s-1 for 5'-(dA)7dAdAdCdAdA(dA)7-3' (pH 8.0, 37°C); Tequatrovirus T4 [Hirano 2006]
- 0.0087 s-1 for 5'-(dA)8dGdTdCdAdG(dA)8-3' (pH 8.0, 37°C); Tequatrovirus T4 [Hirano 2006]
- 0.0167 s-1 for 5'-(dA)7dAdTdCdAdA(dA)7-3' (pH 8.0, 37°C); Tequatrovirus T4 [Hirano 2006]

kcat/KM:
- 0.05 mM-1 s-1 for 5'-(dA)8dGdTdCdAdG(dA)8-3' (pH 8.0, 37°C); Tequatrovirus T4 [Hirano 2006]
- 0.08 mM-1 s-1 for 5'-(dA)7dAdTdCdAdA(dA)7-3' (pH 8.0, 37°C); Tequatrovirus T4 [Hirano 2006]
- 0.25 mM-1 s-1 for 5'-(dA)7dAdAdCdAdA(dA)7-3' (pH 8.0, 37°C); Tequatrovirus T4 [Hirano 2006]

Specific activity:
- 840000 µmol/min/mg (pH 7.5, 37°C); Tequatrovirus T4 [Sadowski 1972]

Function:
- physiological function (the absence of either exonuclease III or endonuclease IV has no effect on survival. Exonuclease III and endonuclease IV are equally able to repair the apurinic-apyrimidinic site created by PD-DNA glycosylase. This apurinic-apyrimidinic site is atypical, since only the 5' glycosyl bond in the dimer is cleaved and the product is a cyclobutane dimer bound to DNA by a single glycosyl bond. Neither T4 endonuclease V nor endonuclease III is required for the repair of these apurinic-apyrimidinic sites); Tequatrovirus T4 [Saporito 1989]
- physiological function (the phage T4 enzyme is involved in degradation of host DNA); Tequatrovirus T4 [Sadowski 1969]

pH optimum:
- 8 (assay at); Tequatrovirus T4 [Sadowski 1969]
- 8.1; Tequatrovirus T4 [Sadowski 1972]
- 8.4-9.2; Tequatrovirus T4 [Hirano 2006]
- 8.4-9.2 (measured in 0.05 M Tris or glycine buffer); Tequatrovirus T4 [Sadowski 1969]

pH range:
- 7.4 (62% of maximum activity); Tequatrovirus T4 [Sadowski 1972]
- 8.5 (62% of maximum activity); Tequatrovirus T4 [Sadowski 1972]

Temperature optimum:
- 38 °C (assay at); Tequatrovirus T4 [Sadowski 1969]

Cloning:
- expression in wheat germ-free expression system; Tequatrovirus T4 [Hirano 2006]

Purification:
- purified about 150fold from T4 phage-infected Escherichia coli B; Tequatrovirus T4 [Sadowski 1969]
- recombinant protein; Tequatrovirus T4 [Hirano 2006]

Names used:
- denB; Tequatrovirus T4 [Sadowski 1969, Hirano 2006]
- EndoIV (ambiguous); Tequatrovirus T4 [Sadowski 1969]
- endonuclease IV; Tequatrovirus T4 [Carlson 1986]
- T4 endonuclease IV; Tequatrovirus T4 [Sadowski 1969]

References:
[Sadowski 1969] Sadowski, P.D.; Hurwitz, J. Enzymatic breakage of deoxyribonucleic acid. II. Purification and properties of endonuclease IV from T4 phage-infected Escherichia coli (1969), J. Biol. Chem., 244, 6192-6198.
[Hirano 2006] Hirano, N.; Ohshima, H.; Takahashi, H. Biochemical analysis of the substrate specificity and sequence preference of endonuclease IV from bacteriophage T4, a dC-specific endonuclease implicated in restriction of dC-substituted T4 DNA synthesis (2006), Nucleic Acids Res., 34, 4743-4751.
[Ohshima 2007] Ohshima, H.; Hirano, N.; Takahashi, H. A hexanucleotide sequence (dC1-dC6 tract) restricts the dC-specific cleavage of single-stranded DNA by endonuclease IV of bacteriophage T4 (2007), Nucleic Acids Res., 35, 6681-6689.
[Ling 1971] Ling, V. Partial digestion of 32P-fd DNA with T4 endonuclease IV (1971), FEBS Lett., 19, 50-54.
[Carlson 1986] Carlson, K.; Overvatn, A. Bacteriophage T4 endonucleases II and IV, oppositely affected by dCMP hydroxymethylase activity, have different roles in the degradation and in the RNA polymerase-dependent replication of T4 cytosine-containing DNA (1986), Genetics, 114, 669-685.
[Saporito 1989] Saporito, S.M.; Gedenk, M.; Cunningham, R.P. Role of exonuclease III and endonuclease IV in repair of pyrimidine dimers initiated by bacteriophage T4 pyrimidine dimer-DNA glycosylase (1989), J. Bacteriol., 171, 2542-2546.
[Sadowski 1972] Sadowski, P.; Bakyta, I. T4 endonuclease IV. Improved purification procedure and resolution from T4 endonuclease 3 (1972), J. Biol. Chem., 247, 405-412.